# 3'-phosphoadenylyl-sulfate:3-methylthiopropyl-desulfoglucosinolate sulfotransferase
KEGG reaction R08669

Equation:
3-Methylthiopropyl-desulfoglucosinolate + 3'-Phosphoadenylyl sulfate <=> Glucoiberverin + Adenosine 3',5'-bisphosphate

Compounds:
  3'-Phosphoadenylyl sulfate (C00053, C10H15N5O13P2S)
  Adenosine 3',5'-bisphosphate (C00054, C10H15N5O10P2)
  Glucoiberverin (C08412, C11H21NO9S3)
  3-Methylthiopropyl-desulfoglucosinolate (C17244, C11H21NO6S2)

Substrate-product pairs:
  3'-Phosphoadenylyl sulfate / Adenosine 3',5'-bisphosphate (RC00007)
  Glucoiberverin / 3-Methylthiopropyl-desulfoglucosinolate (RC00883)

Pathways:
  Glucosinolate biosynthesis (map00966)
  Biosynthesis of secondary metabolites (map01110)
  2-Oxocarboxylic acid metabolism (map01210)

Enzymes:
  (EC 2.8.2.-)

Orthologs:
  aromatic desulfoglucosinolate sulfotransferase (ST5A, SOT16, K11821): Arabidopsis SOT16
  aliphatic desulfoglucosinolate sulfotransferase (ST5B_C, SOT18_17, K22321): Arabidopsis SOT17, SOT18
